MNXR120502: reaction in the MetaNetX namespace

Reaction: naphtopyrone YWA1 (MNXM128792) + a soluble [acyl-carrier protein] (MNXM740695) + H2O (WATER) = O-[S-(3,5,7,9,11,13-hexaoxotetradecanoyl)pantetheine-4'-phosphoryl]serine residue (MNXM163665)
Mass and charge balanced.
Compounds:
- naphtopyrone YWA1 (MNXM128792; chebi:133763), C14H12O6, charge 0, SMILES CC1(O)CC(=O)C2=C(O)C3=C(O)C=C(O)C=C3C=C2O1
- a soluble [acyl-carrier protein] (MNXM740695; metacycM:ACP), C14H25N3O8PS*2, charge -1, SMILES [*]N[C@@H](COP(=O)([O-])OCC(C)(C)[C@@H](O)C(=O)NCCC(=O)NCCS)C([*])=O
- H2O (WATER; mnx:WATER), H2O, charge 0, SMILES [H]O[H]
- O-[S-(3,5,7,9,11,13-hexaoxotetradecanoyl)pantetheine-4'-phosphoryl]serine residue (MNXM163665; chebi:142800), C28H39N3O15PS*2, charge -1, SMILES [*]N[C@@H](COP(=O)([O-])OCC(C)(C)[C@@H](O)C(=O)NCCC(=O)NCCSC(=O)CC(=O)CC(=O)CC(=O)CC(=O)CC(=O)CC(C)=O)C([*])=O
EC numbers: 2.3.1

The same reaction in each source database:
- MetaCyc RXN-16921: a 3,5,7,9,11,13-hexaoxotetradecanoyl-[acp] => YWA1 + a soluble [acyl-carrier protein] + H2O
